Caption: Various mixed Ag NPs. (a) Fabrication of DPS (degraded pueraria starch) capped bimetallic Au/Ag NPs. (b) One-pot synthesis of Cu/Ag bimetallic NPs. (c) Synthetic pathway of AgPt bimetallic NPs on C3N4 surface via galvanic exchange. (d) Synthesis of bimetallic AgAu Janus NPs.
Paper: Silver nanomaterials: synthesis and (electro/photo) catalytic applications. Rakesh Kumar Sharma, et al. Chem Soc Rev. ;50(20):11293-11380. PMC8942099, F9
Pathway figure: Silver nanomaterials: synthesis and (electro/photo) catalytic applications
